# minovincinine 19-hydroxy-O-acetyltransferase
KEGG ortholog K12699
Symbol: MAT

Reactions catalysed:
* Minovincinine + Acetyl-CoA <=> Echitovenine + CoA (R05870)

Pathways:
* Indole alkaloid biosynthesis (map00901)
* Biosynthesis of secondary metabolites (map01110)

References:
* Laflamme P et al. Molecular and biochemical analysis of a madagascar periwinkle root-specific minovincinine-19-hydroxy-o-acetyltransferase. Plant Physiol 125:189-98 (2001) doi:10.1104/pp.125.1.189
* Williams D et al. The assembly of (+)-vincadifformine- and (-)-tabersonine-derived monoterpenoid indole alkaloids in Catharanthus roseus involves separate branch pathways. Plant J 99:626-636 (2019) doi:10.1111/tpj.14346
